Cell motility
Bacteria and Archaea, COG database 2024

Orthologous groups:
- TatD: 3'->5' ssDNA/RNA exonuclease TatD (COG0084)
- VirB11: Type IV secretion system ATPase VirB11/Archaellum biosynthesis ATPase ArlI/FlaI (COG0630)
- FliI/SctN: Flagellar biosynthesis/Type III secretion system ATPase FliI/YscN/InvC/EscN, SctN family (COG1157)
- BcsA: Glycosyltransferase, catalytic subunit of cellulose synthase and poly-beta-1,6-N-acetylglucosamine synthase (COG1215)
- FlgK: Flagellar hook-associated protein FlgK (COG1256)
- FlgA: Flagellar basal body P-ring formation protein FlgA (COG1261)
- MotA: Flagellar motor component MotA (COG1291)
- FlhA: Flagellar biosynthesis protein FlhA (COG1298)
- FapA: Flagellar assembly protein FapA, interacts with EIIAGlc (COG1315)
- FliH/SctL: Flagellar biosynthesis/Type III secretion system stator protein FliH/YscL/OrgB/HrpE, SctL family (COG1317)
- FliP: Flagellar biosynthesis protein FliP (COG1338)
- FlgL: Flagellin and related hook-associated protein FlgL (COG1344)
- FliD: Flagellar capping protein FliD (COG1345)
- MotB: Flagellar motor protein MotB (COG1360)
- FlhB: Flagellar biosynthesis protein FlhB (COG1377)
- CheX: Chemotaxis protein CheX, a CheY~P-specific phosphatase (COG1406)
- FlhF: Flagellar biosynthesis GTPase FlhF (COG1419)
- GspD/PilQ: Type II/type III secretion systems/type IV pilus secretin GspD/PulD/PilQ/YscC/InvG/EscC/HrcC/GspD/SctC family (COG1450)
- GspF/PilC: Type II secretion system/type IV pilus membrane platform protein GspF/PulF/PilC (COG1459)
- FliS: Flagellin-specific chaperone FliS (COG1516)
- FliG: Flagellar motor switch protein FliG (COG1536)
- FlgC: Flagellar basal body rod protein FlgC (COG1558)
- FliL: Flagellar basal body-associated protein FliL (COG1580)
- SwrD: Swarming motility protein SwrD (COG1582)
- FliE: Flagellar hook-basal body complex protein FliE (COG1677)
- ArlA: Archaellin (archaeal flagellin) ArlA/FlaB (COG1681)
- FliR: Flagellar biosynthesis protein FliR (COG1684)
- FliW: Flagellar assembly factor FliW (COG1699)
- FlgI: Flagellar basal body P-ring protein FlgI (COG1706)
- FlgE: Flagellar hook protein FlgE (COG1749)
- FliF: Flagellar biosynthesis/type III secretion system M-ring protein FliF/YscJ (COG1766)
- FlgB: Flagellar basal body rod protein FlgB (COG1815)
- FlgD: Flagellar hook-capping protein FlgD (COG1843)
- FliM: Flagellar motor switch protein FliM (COG1868)
- FliN/SctQ: Flagellar biosynthesis/Type III secretion system protein FliN/YscQ/SpaO/HrcQ, SctQ family (COG1886)
- ArlJ: Archaellum membrane component ArlJ/FlaJ (COG1955)
- FliQ: Flagellar biosynthesis protein FliQ (COG1987)
- GspO/PilD: Type II secretion system/type IV prepilin peptidase GspO/PulO/PilD (COG1989)
- FlgH: Flagellar basal body L-ring protein FlgH (COG2063)
- GspO/PilD: Type II secretion system/type IV prepilin peptidase GspO/PulO/PilD (COG2165)
- GspE/PilB: Type II secretion system/type IV pilus assembly ATPase GspE/PulE/PilB (COG2804)
- PilT/PilU: Type IV pilus retraction ATPase PilT/PilU (COG2805)
- ArlH: Archaellum ATP-binding component ArlH/FlaH (COG2874)
- FliJ: Flagellar biosynthesis chaperone FliJ (COG2882)
- FlgP: Flagellar basal body lipoprotein FlgP, LPP20 family (COG3018)
- GspC/PilP: Type II secretion system/type IV pili GspC/PulC/PilP protein, contains PDZ domain (COG3031)
- PilF: Type IV pilus assembly pilotin PilF, contains TPR repeats (COG3063)
- CheZ: Phosphoaspartate phosphatase CheZ, dephosphorylates CheY~P (COG3143)
- FliK: Flagellar hook-length control protein FliK (COG3144)
- GspM/PilN: Type II secretion system/type IV pilus alignment protein GspM/PulM/PilN (COG3166)
- PilO: Type II secretion system/type IV pilus alignment protein PilO (COG3167)
- PilP: Type IV pilus assembly protein PilP (COG3168)
- FimV: Type IV pilus assembly protein FimV (COG3170)
- FimD: Outer membrane usher protein FimD/PapC (COG3188)
- FliO: Flagellar biogenesis protein FliO (COG3190)
- PilZ: Type IV pilus assembly protein/c-di-GMP receptor domain PilZ (COG3215)
- GldG: ABC-type uncharacterized transport system involved in gliding motility, auxiliary component (COG3225)
- MotE: Flagellar motility protein MotE, a chaperone for MotC folding (COG3334)
- ArlD: Archaellum component ArlD/ArlE/FlaD/FlaE (COG3351)
- ArlC: Archaellum component ArlC/FlaC (COG3352)
- ArlF: Archaellum component ArlF, ArlF/FlaF/FlaG flagellin family (COG3353)
- ArlG: Archaellum component ArlG, ArlG/FlaF/FlaG flagellin family (COG3354)
- FlgN: Flagellar biosynthesis/type III secretory pathway chaperone FlgN (COG3418)
- PilY1: Type IV pilus tip-associated adhesin PilY1 (COG3419)
- FlaGF: Archaeal flagellin (archaellin), FlaG/FlaF family (COG3430)
- FimA: Pilin (type 1 fimbrial protein) (COG3539)
- FlgJ1: Rod binding protein domain (COG3951)
- PilX: Type IV pilus assembly protein PilX (COG4726)
- FlgG: Flagellar basal body rod protein FlgG (COG4786)
- FlgF: Flagellar basal body rod protein FlgF (COG4787)
- PilW: Type IV pilus minor pilin/pseudopilin PilW (COG4966)
- PilV: Type IV pilus minor pilin/pseudopilin PilV (COG4967)
- PilE: Type IV pilus minor pilin/pseudopilin PilE (COG4968)
- PilA: Type IV pilus major pilin PilA (COG4969)
- FimT: Type IV pilus assembly protein FimT or FimU (COG4970)
- GspL/PilM: Type II secretion system/type IV pilus alignment protein GspL/PulL/PilM (COG4972)
- PilU: Type IV pilus assembly protein, ATPase PilU (COG5008)
- FlaF: Flagellar biosynthesis regulator FlaF (COG5442)
- FlbT: Flagellar biosynthesis regulator FlbT (COG5443)
- YcgR: Cyclic di-GMP-binding flagellar brake protein FlgZ/YcgR, contains PilZNR(YcgR) and PilZ domains (COG5581)
- BcsL: Acetyltransferase involved in cellulose biosynthesis, CelD/BcsL family (COG5653)
- PorK/GldK: Type IX secretion system/gliding motility periplasmic component PorK/GldK, forms PorK-PorN ring (COG6063)
- PorL/GldL: Type IX secretion system/gliding motility motor stator component PorL/GldL (COG6064)
- PorM/GldM: Type IX secretion system/gliding motility motor rotor component PorM/GldM (COG6065)
- PorN: Type IX secretion system/gliding motility periplasmic component PorN/GldN, forms PorK-PorN ring (COG6066)
- ArlK: Pre-archaellin peptidase ArlK/FlaK/PibD, includes N-terminal A24 peptidase domain (COG6082)
- ArlX: Archaellum component ArlX/FlaX, crenarchaea-specific (COG6090)
- FlgV: Flagellar protein FlgV (COG6098)
- arSig3: Exported archaeal protein, contains class III signal peptide (cleaved by archaeal prepilin peptidase) (COG6100)
- AbpA: Archaeal bundling pili pilin component AbpA (COG6112)
- AbpB: Archaeal bundling pili component AbpB (COG6113)
- Uncharacterized protein, DUF5305 family (COG6141)
